Ireb2 (MGI:MGI:1928268)
GO-CAM causal activity model. Organism: Mus musculus.

Annotated activities:
- Ireb2 has iron-responsive element binding; occurs in metanephros [PMID 14726953]
- Ireb2 has iron-responsive element binding; occurs in cerebellum [PMID 14726953]
- Ireb2 has iron-responsive element binding [PMID 8262972]
- Ireb2 has iron-responsive element binding; occurs in brown fat [PMID 14726953]
- Ireb2 has iron-responsive element binding; occurs in liver [PMID 14726953]
- Ireb2 acts causally upstream of or within erythrocyte homeostasis (occurs in blood; acts on population of erythrocyte) [PMID 15831703]
- Ireb2 acts causally upstream of or within regulation of translation (input Trf) [PMID 14726953]
- Ireb2 acts causally upstream of or within intracellular iron ion homeostasis [PMID 11175792, PMID 15831703]
- Ireb2 acts causally upstream of or within regulation of translation (input Tfrc) [PMID 14726953]
- Ireb2 acts causally upstream of or within intracellular iron ion homeostasis (occurs in brown fat) [PMID 14726953]
- Ireb2 acts causally upstream of or within post-embryonic development [PMID 18177727]
- Ireb2 acts causally upstream of or within porphyrin-containing compound biosynthetic process (occurs in blood; occurs in erythrocyte) [PMID 15831703]
- Ireb2 acts causally upstream of or within intracellular iron ion homeostasis (occurs in cerebellum) [PMID 14726953]
- Ireb2 acts causally upstream of or within intestinal absorption (occurs in intestine; occurs in epithelial cell) [PMID 18177727]
- Ireb2 acts causally upstream of or within intracellular iron ion homeostasis (occurs in spleen) [PMID 14726953]
- Ireb2 acts causally upstream of or within multicellular organismal-level iron ion homeostasis [PMID 21907140]
- Ireb2 acts causally upstream of or within intracellular iron ion homeostasis (occurs in metanephros) [PMID 14726953]
- Ireb2 acts causally upstream of or within regulation of gene expression (occurs in intestine; input Slc11a2) [PMID 18177727]
- Ireb2 acts causally upstream of or within intracellular iron ion homeostasis (occurs in liver) [PMID 14726953]
- Ireb2 acts causally upstream of or within intracellular iron ion homeostasis (occurs in forebrain) [PMID 14726953]
- Ireb2 has translation repressor activity [PMID 11175792]
Other statements:
- Ireb2 (located in Golgi apparatus) [GO_REF:0000008]
- Ireb2 (located in cytoplasm) [PMID 8262972]
- Ireb2 (located in cytosol) [PMID 16144863]
- Ireb2 (located in endoplasmic reticulum) [GO_REF:0000008]
- Ireb2 (located in mitochondrion) [PMID 18614015]